JI-38
Homo sapiens, Comparative Toxicogenomics Database, MeSH C420262

Effects on cell and tissue processes:
- JI-38 results in decreased cell population proliferation, in Pancreas, Cell Line, Tumor (PMID 11390017)
